integrin signaling pathway
Signed pathway graph from BioCarta. Organism: Homo sapiens.

guanosine 5`-triphosphate activates or gives rise to (+) HRAS; nucleoside diphosphate; RHOA
ECM/Integrin-alpha/Integrin-betaTalin/Calpain1/actin (active1)/p130cas/FAK/CSK/Paxillin/Vinculin/alp promotes (+) actin filament polymerization (process)
ECM/Integrin-alpha/Integrin-beta/Caveolin-1/FYN is a complex of Integrin-alpha/Integrin-beta/Caveolin-1/FYN, ECM
ECM/Integrin-alpha/Integrin-beta/Caveolin-1/FYN activates or gives rise to (+) SHC/GRB2/SOS-1
SHC/GRB2/SOS-1 activates or gives rise to (+) HRAS
HRAS activates or gives rise to (+) nucleoside diphosphate
ECM/Integrin-alpha/Integrin-beta/Talin/Paxillin/Vinculin is a complex of Integrin-alpha/Integrin-beta/Talin/Paxillin/Vinculin, ECM
ECM/Integrin-alpha/Integrin-betaTalin/Calpain1/actin/p130cas/FAK/CSK/Paxillin/Vinculin/alpha-actinin is a complex of TNS1, ZYX, alpha-actinin, CSK, NOLC1, ACTA1, CAPN1, ECM/Integrin-alpha/Integrin-beta/Talin/Paxillin/Vinculin, PTK2
ECM/Integrin-alpha/Integrin-betaTalin/Calpain1/actin/p130cas/FAK/CSK/Paxillin/Vinculin/alpha-actinin activates or gives rise to (+) CRKL; SRC; RHOA
ECM/Integrin-alpha/Integrin-betaTalin/Calpain1/actin/p130cas/FAK/CSK/Paxillin/Vinculin/alpha-actinin promotes (+) actin filament polymerization (process)
CRKL activates or gives rise to (+) BCR; MAPK8; RAPGEF1
RAPGEF1 activates or gives rise to (+) LRPAP1; RHOA
RHOA activates or gives rise to (+) ROCK1; nucleoside diphosphate
ROCK1 activates or gives rise to (+) PPP1R12B
PPP1R12B activates or gives rise to (+) MLC1

Genes (21): ACTA1, BCR, CAPN1, CRKL, CSK, FYN, GRB2, HRAS, LRPAP1, MAPK8, MLC1, MMRN1, NOLC1, PPP1R12B, PTK2, RAPGEF1, RHOA, ROCK1, SRC, TNS1, ZYX